CNTNAP4 (Homo sapiens): relations recorded in Comparative Toxicogenomics Database

CNTNAP4 is affected by N-Nitrosopyrrolidine [PMID 32234424]; S-(1,2-dichlorovinyl)-L-cysteine [PMID 35811015]; acrylamide [PMID 32763439]; aflatoxin B1 [PMID 22100608]; all-trans-retinoic acid [PMID 23724009]; belinostat [PMID 27188386]; benzo[a]pyrene [PMID 27901495, 32234424]; calcitriol [PMID 16002434]; cyclosporin A [PMID 20106945]; lipopolysaccharide [PMID 35811015]; naphthoquinone [PMID 23811387]; paracetamol [PMID 29067470, 33387578].